# C1z-C1z:O2x+*-*+O2x:C1b+C1y+O1a-C1b+C1y+O1a; O1a-O2x:*-C1z:C1y-C1y; O2x-O2b:C1z+*-*+P1b:C1x-C1b
KEGG reaction class RC00810 (atom-type changes at the reaction centre, the different atoms and the matched atoms)

Substrate-product pairs:
- D-Tagatose / D-Tagatose 6-phosphate

Reactions:
- ATP + D-Tagatose <=> ADP + D-Tagatose 6-phosphate (R02927)

Pathways:
- Galactose metabolism (rn00052)
- Metabolic pathways (rn01100)

Orthologs:
- tagatose kinase [EC:2.7.1.101] (K21621)
